Ryanodine receptor activation
Key event 2186, AOP-Wiki

Level of organisation: Molecular
Organ: brain
Downstream events: Increased, glutamate
Taxa (evidence): mammals (high), rodents (high)
Sex: Unspecific

Part of:
- Co-activation of IP3R and RyR leads to reduced IQ and increased socio-economic burden through non-cholinergic mechanisms (AOP 490, as molecular initiating event)

How it works:
Ryanodine receptor activation refers to the opening of intracellular calcium release channels located primarily on the sarcoplasmic and endoplasmic reticulum membranes.
These receptors, especially RyR1 (in skeletal muscle), RyR2 (in myocardium), and RyR3 (in various tissues including the brain), play a critical role in calcium-induced calcium release (CICR). Activation of these receptors leads to an increased cytosolic calcium concentration, which is essential for numerous physiological processes such as muscle contraction, neuronal signaling, and hormone secretion.
Aberrant or sustained activation can result in dysregulated calcium homeostasis, contributing to pathological conditions like neurotoxicity.

How it is measured or detected:
- assessment of calcium release (FRET)
- direct assessment: activation via caffeine, Ca2+, Mg2+
- possibility of confirmation with RyR inhibitors: DHBP

References:
- Van Petegem F. (2012). Ryanodine receptors: structure and function. The Journal of biological chemistry, 287(38), 31624–31632. https://doi.org/10.1074/jbc.R112.349068
- Gong, D., Yan, N., & Ledford, H. A. (2021). Structural Basis for the Modulation of Ryanodine Receptors. Trends in biochemical sciences, 46(6), 489–501. https://doi.org/10.1016/j.tibs.2020.11.009